Multiple functional linear model for association analysis of RNA-seq with imaging
Multiple functional linear model for association analysis of RNA-seq with imaging. Junhai Jiang, et al. Quant Biol. ;3(2):90-102. PMC4705549, F5

Genes in red node were identified as significantly associated genes with imaging signals in our study.

Automatic matches of the figure's words to Homo sapiens gene names (unchecked): CCDC71, NDUFS4, MIR4276, PROZ, NUDT6, SFSWAP, TMEM258, MRPL33
